Relations of Homo sapiens DIMT1 in HumanCyc, through Pathway Commons
These relations were computed from reaction records, so a cited paper may support only one of the underlying steps.

DIMT1 catalyses a step that follows the step catalysed by MAT1A [PMID 9175157]; MAT2A [PMID 9175157]; MAT2B [PMID 9175157].
DIMT1 catalyses a step that precedes the step catalysed by AHCY [PMID 18769049]; AHCYL1; AHCYL2.
DIMT1 controls consumption of S-adenosyl-L-methionine zwitterion [PMID 25851604].
DIMT1 controls production of S-adenosyl-L-homocysteine zwitterion [PMID 25851604].